Organism: Prochlorococcus marinus (strain SARG / CCMP1375 / SS120)

Sub-pathway: UDP from UMP (UMPK route)
Step 1 of 1: Uridylate kinase, gene pyrH (Pro_0522), UniProt Q7VD61, EC 2.7.4.22
  UMP + ATP = UDP + ADP [RHEA:24400]
  Regulation: Inhibited by UTP.
  Location: Cytoplasm
  Evidence for the pathway: by sequence model

Sub-pathway: CTP from UDP
Step 2 of 2: CTP synthase, gene pyrG (Pro_1853), UniProt Q7V9I0, EC 6.3.4.2
  UTP + L-glutamine + ATP + H2O = CTP + L-glutamate + ADP + phosphate + 2 H(+) [RHEA:26426]
  L-glutamine + H2O = L-glutamate + NH4(+) [RHEA:15889]
  UTP + NH4(+) + ATP = CTP + ADP + phosphate + 2 H(+) [RHEA:16597]
  Regulation: Allosterically activated by GTP, when glutamine is the substrate; GTP has no effect on the reaction when ammonia is the substrate. The allosteric effector GTP functions by stabilizing the protein conformation that binds the tetrahedral intermediate(s) formed during glutamine hydrolysis. Inhibited by the product CTP, via allosteric rather than competitive inhibition.
  Function: Catalyzes the ATP-dependent amination of UTP to CTP with either L-glutamine or ammonia as the source of nitrogen. Regulates intracellular CTP levels through interactions with the four ribonucleotide triphosphates.
  Evidence for the pathway: by sequence model

Pathway: CTP biosynthesis via de novo pathway (pyrimidine metabolism) in Prochlorococcus marinus (strain SARG / CCMP1375 / SS120).
